MMP23B (Homo sapiens): relations recorded in Comparative Toxicogenomics Database

MMP23B is affected by 4,4'-sulfonyldiphenol [PMID 25912373]; Resveratrol [PMID 23557933]; benzo[a]pyrene [PMID 22316170, 27901495]; cytarabine [PMID 21198554]; doxorubicin [PMID 29803840]; isotretinoin [PMID 20436886]; ivermectin [PMID 32959892]; mono(2-ethylhexyl) phthalate [PMID 36695872]; rotenone [PMID 29955902]; sunitinib [PMID 31533062]; valproic acid [PMID 29154799]; zoledronic acid [PMID 24714768].